Curated chemical-gene interactions, Comparative Toxicogenomics Database
Organism: organism not stated

Interactions in context:
- the compound binds to and results in decreased activity of ADRB1 protein (PMID 9024225)
- the compound binds to and results in decreased activity of ADRB2 protein (PMID 12732361, 9024225)
- the compound binds to and results in increased activity of ADRB3 protein (PMID 9024225)

Compound: CGP 12177 (MeSH C033394)
